HMX2
Organism: Homo sapiens
Identifier: A2RU54
Protein name: Homeobox protein HMX2

Regulation collected from pathway and interaction resources:
1. FOXP3 (Forkhead box protein P3) regulates transcription of HMX2 [HTRIdb; PMID 20554955]
2. RBPJ (Recombining binding protein suppressor of hairless) represses transcription of HMX2 [TFactS; PMID 15979417]

Intercellular roles and location: intracellular